Relations of Homo sapiens SNORD11 in Comparative Toxicogenomics Database, through Pathway Commons

SNORD11 is affected by Lactic Acid [PMID 30851411]; S-(1,2-dichlorovinyl)-L-cysteine [PMID 35811015]; lipopolysaccharide [PMID 35811015].